Physiome JSim model: GoldmanNaKPump2_0

MODEL NUMBER: 0108 MODEL NAME: GoldmanNaKPump2 SHORT DESCRIPTION: Model of transmembrane resting potential due to concentration differences in K, Na, and Ca with constant conductances for the ions, plus accounting for the NaKPump current using an implicit calculation of EQ.10.4 from Sperelakis (1979). Note the 0.5 times the Ca conductance is to account for the valence of 2. This is an implicit Eqn, Eq 10.4 of Sperelakis, page 258 and uses EGoldmanPump in the last expression rather than using Em, even though it is a good approximation. END DETAILED DESCRIPTION: GoldmanNaKPump2 provides a solution to the implicit equation of Sperelakis Eq 10.4, page 258, 1979 for the steady-state resting potential, EGoldmanPump, due to three ion-selective channel conductances and the Na Pump. The model allows changing of concentrations and temperature in order to explore the Nernst and Goldman potential relationships.
Plotpage is set up using log scaling on bottom two panels. Set rateo to a negative rate such as -1 mv/ms to show that Em and Egoldman changes as Ki decreases.
Model accounts for two monovalent cations, K and Na, and one divalent ion, Ca, all driven by their electrochem gradients. Membrane separates 2 regions of fixed concentrations for Na and Ca and varying amounts of K. Solute activities are unity. Currents reach S.S. instantaneously.
The NaKATPase, the sodium pump, creats a net efflux of positive charges, and therefore tends to depolarize the membrane. The pump current can produce mambrane potentials more negative than EK. Oubain, a blocker of this ATPase, causes depolarization of 4 to 8 mV. The NaKATPase current changes during an action potential. To generate a pump current there must be K outside and Na inside. The pump reversal potential is highly negative, perhaps below -200 mV.
Nernst potentials are independent of conductance. Given a single channel conductance about 300 pSiemens; 10^6 chan -> 300 uS. What would be the the current flow at the starting concentrations Ko=5 and Ki=150 mM? Insert suitable concentrations for Ca, e.g. 1e-4 and 2 mM, and for Na, 12 and 144 mM and determine the slopes. See Notes within this .proj file for guidance.
SHORTCOMINGS/GENERAL COMMENTS:
KEY WORDS: Channel Nernst potential, ionic current, resting membrane potential, Tutorial, electrophysiology
REFERENCES: Goldman David E. Potential, impedance, and rectification in membranes. J Gen Physiol 27: 37-60, 1943.
Hodgkin AL and Katz B. The effect of sodium ions on the electrical activity of the giant axon of the squid. J Physiol 108: 37-77, 1949.
Sperelakis N. Origin of the cardiac resting potential. Appendix: Physical principles, derivations, and applications. In: Handbook of Physiology, Sec. 2, The Cardiovascular System. Vol. 1, edited by Berne RM, Sperelakis N, and Geiger SR. Baltimore: Waverly Press, Inc., 1979, pp 187-267. 9
Hille B. Ion Channels of Excitable Membranes, Third Edition. Sunderland, Massachusetts: Sinauer Associates, 2001, 814 pp. page 19, Figure 1.6
REVISION HISTORY: Written by JBB 5mar11 Revised by: BEJ Date:10mar11 : Update format and comments.


Rules and equations
- ECa = RToF * ln(Cao / Cai) * 0.5
- d(Ki)/dt = ratei
- d(Ko)/dt = rateo
- EK = RToF * ln(Ko / Ki)
- iKPump = gK * (EGoldmanPump - EK) * 1000
- RT = R * Temp
- RToF = 1000 * RT / Farad
- boltzg = 0.001 * zg * qe / (kB * Temp)
- RTozF = RToF / valence
- 0 = EGoldmanPump - {RToF * ln((gK * Ki + gNa * Nai + gCa * Cai * 0.5 + Jep * RToF / EGoldmanPump) / (gK * Ko + gNa * Nao + gCa * Cao * 0.5 + Jep * RToF / EGoldmanPump)) * (-1) if Ko > 0 and Ki > 0 and Nao > 0 and Nai > 0 and Cao > 0 and Cai > 0; otherwise 0}
- Em = {RToF * ln((gK * Ki + gNa * Nai + gCa * Cai * 0.5) / (gK * Ko + gNa * Nao + gCa * Cao * 0.5)) * (-1) if Ko > 0 and Ki > 0 and Nao > 0 and Nai > 0 and Cao > 0 and Cai > 0; otherwise 0}
- tenfold = loge10 * RTozF
- ENa = RToF * ln(Nao / Nai)

Parameters
Temp = 310.16 K; rateo = 1 mM/ms; qe = 1.6022e-19 coulomb; Nav = 6.0221e+23; zg = 10; ratei = 1 mM/ms; R = 8.31441 J/(mol*K); Nao = 144 mM; valence = 1; gCa = 3e-07 siemens/cm^2; Nai = 12 mM; Jep = 1e-06 siemens*mM/cm^2
Kozero = 5 mM; Ko mM; kB = 1.3807e-23 volt*coulomb*K^-1; Cao = 2.8 mM; Ki mM; loge10 = 2.30259; Cai = 0.0002 mM; gK = 0.0003 siemens/cm^2; gNa = 3e-06 siemens/cm^2; Am = 1 cm^2; Farad = 96484.6 coulomb*mol^-1; EGoldmanPump mV
Kizero = 150 mM

Initial assignments
- Ki = Kizero
- Ko = Kozero